FAM184B (Homo sapiens): relations recorded in Comparative Toxicogenomics Database

FAM184B is affected by Resveratrol [PMID 23557933]; S-(1,2-dichlorovinyl)-L-cysteine [PMID 35811015]; benzo[a]pyrene [PMID 27901495]; bisphenol A [PMID 31601247]; bisphenol F [PMID 31601247]; butanal [PMID 26079696]; fulvestrant [PMID 31601247]; lead(0) [PMID 19921347]; leflunomide [PMID 28988120]; lipopolysaccharide [PMID 35811015]; nickel atom [PMID 25583101].